Reactions and enzymes of one metabolic pathway
1. benzene + CO2 = benzoate + H+
   enzyme:  (EC 4.1.1)
   note: natural substrates
   ids: MetaCyc RXN-23214
Gene names in square brackets are Swiss-Prot proteins with that EC number.

Pathway: benzene degradation III (anaerobic) (MetaCyc pathway; reactions matched in BKMS-react)